Organism: Homo sapiens

Regulation collected from pathway and interaction resources:
1. TRH (Pro-thyrotropin-releasing hormone) activates [this gene product] [CellChatDB, CellPhoneDB, CellTalkDB, EMBRACE, Fantom5, HINT, HPMR, HPRD, KEGG, KEGG-MEDICUS, Ramilowski2015, SIGNOR, STRING, Wang, connectomeDB2020, iTALK; PMID 15117874, 2175902, 9794253, 27515033]
2. Signalling regulators without a cited paper, each activates [this gene product]: TERF1 [KEGG]
3. AR (Androgen receptor) regulates transcription of [this gene product] [HTRIdb; PMID 20610535]
4. Binding partners, no direction known: [this gene product] [HINT, HPRD; PMID 12023974, 12393857, 7501234]

Intercellular roles and location: cell surface, extracellular, plasma membrane, plasma membrane transmembrane, receptor, transmembrane
SIGNOR pathways: Thyroid Hormone Metabolism

Target: TRHR
Identifier: P34981
Protein name: Thyrotropin-releasing hormone receptor